Reaction pattern (SMIRKS) and its reactant and product patterns
[!#17,#1:11]\[#6:2]=[#6:1]([H])!@\[#6:3]-[#6:8](=[O:10])-[#6:7](-[#8-:6])=[O:9]
[#6:3]-[#6:8](=[O:10])-[#6:7](-[#8-:6])=[O:9].[#8-]-[#6:1](=O)-[#6:2]-[!#17,#1:11]

Rule 2-Oxopent-4-enoate derivative + 1-Methyl-2-oxo derivative > Pyruvate derivative + Acetaldehyde or Ketone + Acetate + RH: [!#17,#1:11]\[#6:2]=[#6:1]([H])!@\[#6:3]-[#6:8](=[O:10])-[#6:7](-[#8-:6])=[O:9]>>[#6:3]-[#6:8](=[O:10])-[#6:7](-[#8-:6])=[O:9].[#8-]-[#6:1](=O)-[#6:2]-[!#17,#1:11]